ERN1 (Homo sapiens): relations recorded in HumanCyc
The pairs below are inferred automatically from reactions and complexes. Any citations are for those, not for the pair itself.

ERN1 catalyses a step that follows the step catalysed by OGA [PMID 11788610].